Reaction catalysed:
- 2 superoxide + 2 H(+) = H2O2 + O2
Rhea reactions: 2 superoxide + 2 H(+) = H2O2 + O2 (RHEA:20696)
Cofactors recorded on its proteins: Zn(2+) (191), Mn(2+) (189), Cu cation (188), Fe cation (58), Fe(3+) (49), Cu(2+) (5), Fe(2+) (4), Ni(2+) (3)

Swiss-Prot proteins (456 in 319 organisms):
- Acidianus ambivalens (Desulfurolobus ambivalens): sod (Q9P9L3)
- Acinetobacter baylyi (strain ATCC 33305 / BD413 / ADP1): sodA (Q59094)
- Actinobacillus pleuropneumoniae (Haemophilus pleuropneumoniae): sodC (P24702)
- Aeropyrum pernix (strain ATCC 700893 / DSM 11879 / JCM 9820 / NBRC 100138 / K1): sod (Q9Y8H8)
- Agaricus bisporus (White button mushroom): sod (Q9P4T6)
- Aggregatibacter actinomycetemcomitans (Actinobacillus actinomycetemcomitans) (Haemophilus actinomycetemcomitans): sodC (Q59081)
- Alternaria alternata (Alternaria rot fungus) (Torula alternata): P86254
- Anabaena sp. (strain L31): sodB (P83157)
- Ananas comosus (Pineapple) (Ananas ananas): SOD1 (Q9SQL5)
- Apostichopus californicus (California sea cucumber) (Parastichopus californicus): P28766
- Aquarana catesbeiana (American bullfrog) (Rana catesbeiana): sod1 (P23417), P36215
- Aquifex aeolicus (strain VF5): sodC1 (O67149), sodC2 (O66602), sodB (O67470)
- Aquifex pyrophilus: sodB (Q9X6W9)
- Arabidopsis thaliana (Mouse-ear cress): CSD1 (P24704), CSD2 (O78310), CSD3 (Q9FK60), FSD1 (P21276), FSD2 (Q9LU64), FSD3 (Q9FMX0), MSD1 (O81235), MSD2 (Q9LYK8)
- Aspergillus flavus: sodC (Q8X1S6)
- Aspergillus fumigatus (strain ATCC MYA-4609 / CBS 101355 / FGSC A1100 / Af293) (Neosartorya fumigata): sod1 (Q9Y8D9), sodB (Q92450)
- Aspergillus japonicus: sodC (Q12548)
- Aspergillus nidulans (strain FGSC A4 / ATCC 38163 / CBS 112.46 / NRRL 194 / M139) (Emericella nidulans): sodA (Q9HEY7)
- Aspergillus niger: sodB (Q3MSU9), sodC (P85978)
- Aspergillus niger (strain ATCC MYA-4892 / CBS 513.88 / FGSC A1513): sodC (A2QMY6)
- Aspergillus oryzae (strain ATCC 42149 / RIB 40) (Yellow koji mold): sodC (Q877B5), sodB (Q877B6)
- Autographa californica nuclear polyhedrosis virus (AcMNPV): SOD (P24705)
- Babesia bovis: SODB (O15905)
- Bacillus anthracis: sodA1 (Q81LW0), sodA2 (Q81JK8)
- Bacillus caldotenax: sodA (P28760)
- Bacillus cereus: P83076
- Bacillus cereus (strain ATCC 14579 / DSM 31 / CCUG 7414 / JCM 2152 / NBRC 15305 / NCIMB 9373 / NCTC 2599 / NRRL B-3711): sodA1 (Q818I1), sodA2 (Q814I6)
- Bacillus subtilis (strain 168): sodF (O35023), sodA (P54375)
- Bacteroides fragilis (strain YCH46): sodB (P53638)
- Bombyx mori (Silk moth): P82205
- Bordetella pertussis (strain Tohama I / ATCC BAA-589 / NCTC 13251): sodB (P37369), sodA (P53642)
- Borreliella burgdorferi (strain ATCC 35210 / DSM 4680 / CIP 102532 / B31) (Borrelia burgdorferi): sod (O30563)
- Bos grunniens (Wild yak) (Bos mutus grunniens): SOD1 (Q52RN5)
- Bos taurus (Bovine): SOD1 (P00442), SOD2 (P41976)
- Botrytis cinerea (Noble rot fungus) (Botryotinia fuckeliana): sod1 (Q70Q35)
- Branchiostoma floridae (Florida lancelet) (Amphioxus): P28761
- Brassica juncea (Indian mustard) (Sinapis juncea): SODCC1 (Q42611), SODCC2 (Q42612)
- Brassica oleracea var. capitata (Cabbage): SODCC (P09678)
- Brucella abortus biovar 1 (strain 9-941): sodC (P15453)
- Brucella melitensis biotype 1 (strain ATCC 23456 / CCUG 17765 / NCTC 10094 / 16M): sodC (P66826)
- Brucella suis biovar 1 (strain 1330): sodC (P66827)
- Brugia pahangi (Filarial nematode worm): SODC (P41962), P41963
- Buchnera aphidicola subsp. Acyrthosiphon pisum (strain APS) (Acyrthosiphon pisum symbiotic bacterium): sodA (P57286)
- Buchnera aphidicola subsp. Baizongia pistaciae (strain Bp): sodA (Q89AR7)
- Buchnera aphidicola subsp. Schizaphis graminum (strain Sg): sodA (Q8K9V4)
- Burkholderia sp: D3KVM5
- Caenorhabditis briggsae: sod-1 (A8XCP3)
- Caenorhabditis elegans: sod-1 (P34697), sod-4 (P34461), sod-2 (P31161), sod-3 (P41977)
- Callithrix jacchus (White-tufted-ear marmoset) (Simia Jacchus): SOD1 (Q8HXP8), SOD2 (Q8HXP0)
- Camelus dromedarius (Dromedary) (Arabian camel): SOD1 (H6BDU4)
- Campylobacter coli: sodB (P53639)
- Campylobacter jejuni subsp. jejuni serotype O:2 (strain ATCC 700819 / NCTC 11168): sodB (Q0PBW9)
- Campylobacter jejuni subsp. jejuni serotype O:23/36 (strain 81-176): sodB (A1VXQ2)
- Candida albicans (Yeast): SOD1 (O59924), SOD2 (O13401)
- Candida albicans (strain SC5314 / ATCC MYA-2876) (Yeast): SOD4 (Q5AD05), SOD5 (Q5AD07), SOD6 (Q5ACV9)
- Candida glabrata (strain ATCC 2001 / BCRC 20586 / JCM 3761 / NBRC 0622 / NRRL Y-65 / CBS 138) (Yeast) (Nakaseomyces glabratus): SOD1 (Q6FWL5)
- Canis lupus familiaris (Dog) (Canis familiaris): SOD1 (Q8WNN6), SOD2 (P54712)
- Capra hircus (Goat): SOD1 (Q5FB29)
- Capsicum annuum (Capsicum pepper): SODCC (O22373), SODA (O49066)
- Caretta caretta (Loggerhead sea turtle): P80174
- Carica papaya (Papaya): SODCC (O65768)
- Caulobacter vibrioides (strain ATCC 19089 / CIP 103742 / CB 15) (Caulobacter crescentus): sodC (P20379)
- Cavia porcellus (Guinea pig): SOD1 (P33431), SOD2 (P49114)
- Ceratitis capitata (Mediterranean fruit fly) (Tephritis capitata): Sod1 (P28755)
- Cervus elaphus (Red deer): SOD1 (O46412)
- Charybdis feriata (Crucifix crab) (Cancer feriatus): O96347
- Chlamydia muridarum (strain MoPn / Nigg): sodA (Q9PKA0)
- Chlamydia pneumoniae (Chlamydophila pneumoniae): sodA (Q9Z9C4)
- Chlamydia trachomatis serovar D (strain ATCC VR-885 / DSM 19411 / UW-3/Cx): sodA (O84296)
- Chlamydomonas reinhardtii (Chlamydomonas smithii): SODA (Q42684)
- Chymomyza amoena: Sod (Q07182)
- Claviceps purpurea (strain 20.1) (Ergot fungus) (Sphacelia segetum): SOD1 (Q96VL0)
- Colletotrichum gloeosporioides (Anthracnose fungus) (Glomerella cingulata): SOD1 (O94178)
- Cordyceps militaris (Caterpillar fungus) (Clavaria militaris): SOD1 (Q8J0N2)
- Cordyceps tenuipes (Entomopathogenic fungus) (Isaria tenuipes): SOD1 (Q8J0N3)
- Corynebacterium diphtheriae (strain ATCC 700971 / NCTC 13129 / Biotype gravis): sodA (P42821)
- Coxiella burnetii (strain RSA 493 / Nine Mile phase I): sodB (P19685)
- Cryptococcus gattii (Filobasidiella gattii) (Cryptococcus bacillisporus): SOD1 (Q9C0N4)
- Cryptococcus neoformans (strain H99 / ATCC 208821 / CBS 10515 / FGSC 9487) (Cryptococcus neoformans var. grubii serotype A): SOD1 (J9VLJ9), SOD2 (J9VWW9)
- Cupriavidus metallidurans (strain ATCC 43123 / DSM 2839 / NBRC 102507 / CH34) (Ralstonia metallidurans): chrC (P17550)
- Danio rerio (Zebrafish) (Brachydanio rerio): cygb1 (Q8UUR3), cygb2 (Q575S8), sod1 (O73872)
- Debaryomyces hansenii (Yeast) (Torulaspora hansenii): P82902
- Debaryomyces hansenii (strain ATCC 36239 / CBS 767 / BCRC 21394 / JCM 1990 / NBRC 0083 / IGC 2968) (Yeast) (Torulaspora hansenii): SOD1 (O42724), DEHA2E01232g (Q6BQZ1)
- Deinococcus radiodurans (strain ATCC 13939 / DSM 20539 / JCM 16871 / CCUG 27074 / LMG 4051 / NBRC 15346 / NCIMB 9279 / VKM B-1422 / R1): sodC (Q9RU48), sodA (Q9RUV2)
- Delftia acidovorans (Pseudomonas acidovorans) (Comamonas acidovorans): P83707
- Desulfovibrio desulfuricans: sodA (P11419)
- Dictyostelium discoideum (Social amoeba): sodA (Q55GQ5), sodB (Q54RN1), sodC (Q54RQ1), sodD (Q54TU5), sodE (Q54G70), sodF (Q54TW8), sod2 (Q55BJ9)
- Dirofilaria immitis (Canine heartworm): P41974
- Drechslerella dactyloides (Nematode-trapping fungus) (Arthrobotrys dactyloides): P83289
- Drosophila busckii (Fruit fly): Sod1 (P54407)
- Drosophila erecta (Fruit fly): Sod1 (Q9U4X4)
- Drosophila madeirensis (Fruit fly): Sod1 (Q95081)
- Drosophila mauritiana (Fruit fly): Sod1 (P61853)
- Drosophila melanogaster (Fruit fly): Sod1 (P61851), Sod3 (Q7JR71), Sod2 (Q00637)
- Drosophila miranda (Fruit fly): Sod1 (Q95079)
- Drosophila obscura (Fruit fly): Sod1 (Q95085)
- Drosophila orena (Fruit fly): Sod1 (Q9U4X5)
- Drosophila persimilis (Fruit fly): Sod1 (Q95088)
- Drosophila pseudoobscura bogotana (Fruit fly): Sod1 (Q95087)
- Drosophila pseudoobscura pseudoobscura (Fruit fly): Sod1 (Q95086)
- Drosophila sechellia (Fruit fly): Sod1 (P61854)
- Drosophila simulans (Fruit fly): Sod1 (P61852)
- Drosophila teissieri (Fruit fly): Sod1 (Q9U4X2)
- Drosophila tolteca (Fruit fly): Sod1 (Q95095)
- Drosophila virilis (Fruit fly): Sod1 (P10791)
- Drosophila willistoni (Fruit fly): Sod1 (P41973)
- Drosophila yakuba (Fruit fly): Sod1 (Q9U4X3)
- Entamoeba histolytica (strain ATCC 30459 / HM-1:IMSS / ABRM): SODB (P34107)
- Enterococcus faecalis (strain ATCC 700802 / V583): sodA (Q838I4)
- Eptatretus stoutii (Pacific hagfish): P28762
- Equus caballus (Horse): SOD1 (P00443), SOD2 (Q9XS41)
- Eremothecium gossypii (strain ATCC 10895 / CBS 109.51 / FGSC 9923 / NRRL Y-1056) (Yeast) (Ashbya gossypii): SOD1 (Q751L8)
- Escherichia coli (strain K12): sodC (P0AGD1), sodB (P0AGD3), sodA (P00448)
- Escherichia coli O157:H7: sodC (P0AGD2), sodB (P0AGD5), sodA (P66828)
- Escherichia coli O6:H1 (strain CFT073 / ATCC 700928 / UPEC): sodB (P0AGD4)
- Francisella tularensis subsp. holarctica (strain LVS): sodC (Q59448)
- Gallus gallus (Chicken): SOD1 (P80566)
- Ganoderma microsporum: Q92429
- Geobacillus stearothermophilus (Bacillus stearothermophilus): sodA (P00449)
- Glossina morsitans morsitans (Savannah tsetse fly): Sod2 (Q694A3)
- Glycine max (Soybean) (Glycine hispida): SOD1 (Q7M1R5), SODB (P28759)
- Haemonchus contortus (Barber pole worm): SOD (Q27666), SOD (P51547)
- Haemophilus ducreyi (strain 35000HP / ATCC 700724): sodC (Q59452), sodA (O30826)
- Haemophilus influenzae (strain ATCC 51907 / DSM 11121 / KW20 / Rd): sodA (P43725)
- Haemophilus parainfluenzae: sodC (P25842)
- Halalkalibacterium halodurans (strain ATCC BAA-125 / DSM 18197 / FERM 7344 / JCM 9153 / C-125) (Bacillus halodurans): sodA (Q9KD10)
- Haloarcula hispanica: sod (O08459)
- Haloarcula marismortui (strain ATCC 43049 / DSM 3752 / JCM 8966 / VKM B-1809) (Halobacterium marismortui): sod (Q03302)
- Halobacterium salinarum (strain ATCC 700922 / JCM 11081 / NRC-1) (Halobacterium halobium): sod1 (P09737), sod2 (P09224)
- Halocynthia roretzi (Sea squirt) (Cynthia roretzi): P81926
- Haloferax mediterranei (Halobacterium mediterranei): sod1 (O08461), sod2 (O08460)
- Haloferax volcanii (strain ATCC 29605 / DSM 3757 / JCM 8879 / NBRC 14742 / NCIMB 2012 / VKM B-1768 / DS2) (Halobacterium volcanii): sod1 (Q03300), sod2 (Q03301)
- Helicobacter pylori (strain ATCC 700392 / 26695) (Campylobacter pylori): sodB (P43312)
- Helicobacter pylori (strain J99 / ATCC 700824) (Campylobacter pylori J99): sodB (Q9ZKE6)
- Hevea brasiliensis (Para rubber tree) (Siphonia brasiliensis): SODA (P35017)
- Homo sapiens (Human): CYGB (Q8WWM9), SOD1 (P00441), SOD3 (P08294), SOD2 (P04179)
- Hordeum vulgare (Barley): P34936, SODA (P28524)
- Hylobates lar (Lar gibbon) (White-handed gibbon): SOD1 (Q8HXQ3), SOD2 (Q8HXP5)
- Ipomoea batatas (Sweet potato) (Convolvulus batatas): SODCC (Q07796)
- Klebsiella planticola (Raoultella planticola): sodA (P22799)
- Kluyveromyces lactis (strain ATCC 8585 / CBS 2359 / DSM 70799 / NBRC 1267 / NRRL Y-1140 / WM37) (Yeast) (Candida sphaerica): SOD1 (Q6CPE2)
- Lactococcus lactis subsp. cremoris (strain MG1363): sodA (P0A4J2)
- Lactococcus lactis subsp. lactis (strain IL1403) (Streptococcus lactis): sodA (P0A4J1)
- Lampanyctus crocodilus (Jewel lanternfish) (Gasteropelecus crocodilus): sod1 (P81036)
- Legionella pneumophila: sodC (P69049)
- Legionella pneumophila subsp. pneumophila (strain Philadelphia 1 / ATCC 33152 / DSM 7513): sodC (Q5ZT17), sodB (P31108)
- Leptolyngbya boryana (Plectonema boryanum): sodB (P50061), sodA1 (P50058), sodA2 (P50059), sodA3 (P50060)
- Listeria innocua serovar 6a (strain ATCC BAA-680 / CLIP 11262): sodA (Q92BR6)
- Listeria ivanovii: sodA (P28763)
- Listeria monocytogenes serovar 1/2a (strain ATCC BAA-679 / EGD-e): sodA (P28764)
- Macaca fascicularis (Crab-eating macaque) (Cynomolgus monkey): SOD1 (Q8HXQ1), SOD2 (Q8HXP3)
- Macaca fuscata fuscata (Japanese macaque): SOD1 (Q8HXQ2), SOD2 (Q8HXP4)
- Macaca mulatta (Rhesus macaque): SOD1 (Q8HXQ0), SOD2 (Q8HXP2)
- Macaca nemestrina (Pig-tailed macaque): SOD2 (Q5FB30)
- Mannheimia haemolytica (Pasteurella haemolytica): sodC (Q51853), sodA (Q59679)
- Medicago sativa (Alfalfa): SODCP (O65198)
- Megalodesulfovibrio gigas (Desulfovibrio gigas): nlr (O50258)
- Mesembryanthemum crystallinum (Common ice plant) (Cryophytum crystallinum): SODCC.1 (P93258), SODCC.2 (O49044)
- Methanothermobacter marburgensis (strain ATCC BAA-927 / DSM 2133 / JCM 14651 / NBRC 100331 / OCM 82 / Marburg) (Methanobacterium thermoautotrophicum): sod (Q60036)
- Methanothermobacter thermautotrophicus (strain ATCC 29096 / DSM 1053 / JCM 10044 / NBRC 100330 / Delta H) (Methanobacterium thermoautotrophicum): sod (P18868)
- Methylomonas sp. (strain J): sodB (P23744)
- Methylosinus trichosporium (strain ATCC 35070 / NCIMB 11131 / ACM 3311 / UNIQEM 75 / OB3b): mbnA (E3YBA4)
- Mus musculus (Mouse): Cygb (Q9CX80), Sod1 (P08228), Sod3 (O09164), Sod2 (P09671)
- Mycobacterium avium: sodA (P47201)
- Mycobacterium bovis (strain ATCC BAA-935 / AF2122/97): sodC (P0A609), sodB (Q7TVI9)
- Mycobacterium celatum: sodA (P53643)
- Mycobacterium intracellulare (strain ATCC 13950 / DSM 43223 / JCM 6384 / NCTC 13025 / 3600): sodA (P46728)
- Mycobacterium kansasii: sodA (P50912)
- Mycobacterium leprae (strain TN): sodC (Q9CBI6), sodA (P13367)
- Mycobacterium lepraemurium: sodA (O86165)
- Mycobacterium malmoense: sodA (P53645)
- Mycobacterium marinum: sodA (P53646)
- Mycobacterium scrofulaceum: sodA (P50913)
- Mycobacterium simiae (Mycobacterium habana): sodA (P80582)
- Mycobacterium szulgai: sodA (P53650)
- Mycobacterium tuberculosis (strain ATCC 25618 / H37Rv): sodC (P9WGE9), sodB (P9WGE7)
- Mycobacterium tuberculosis (strain CDC 1551 / Oshkosh): sodC (P9WGE8), sodB (P9WGE6)
- Mycobacteroides chelonae (Mycobacterium chelonae): sodA (P53644)
- Mycolicibacterium fortuitum (Mycobacterium fortuitum): sodA (Q59519)
- Mycolicibacterium paratuberculosis (strain ATCC BAA-968 / K-10) (Mycobacterium paratuberculosis): sodC (Q9AGW2), sodA (P53647)
- Mycolicibacterium phlei (Mycobacterium phlei): sodA (P53648)
- Mycolicibacterium smegmatis (Mycobacterium smegmatis): sodA (P53649)
- Mycolicibacterium smegmatis (strain ATCC 700084 / mc(2)155) (Mycobacterium smegmatis): sodA (A0R652)
- Neisseria meningitidis serogroup A / serotype 4A (strain DSM 15465 / Z2491): sodC (P57005)
- Neisseria meningitidis serogroup B (strain ATCC BAA-335 / MC58): sodC (Q59623)
- Neurospora crassa (strain ATCC 24698 / 74-OR23-1A / CBS 708.71 / DSM 1257 / FGSC 987): sod-1 (P07509), sod-2 (Q9Y783)
- Nicotiana langsdorffii x Nicotiana sanderae (Ornamental tobacco): NECI (Q94EG3)
- Nicotiana plumbaginifolia (Leadwort-leaved tobacco) (Tex-Mex tobacco): NEC1 (Q9SPV5), SODCC (P27082), SODB (P22302), SODA (P11796)
- Nocardia asteroides: sodA (P53651)
- Nostoc sp. (strain PCC 7120 / SAG 25.82 / UTEX 2576): sodB (Q8YSZ1)
- Olea europaea (Common olive): P80740, OLE5 (Q8L5E0)
- Onchocerca volvulus: sod-1 (P24706), sod-4 (Q07449), sod-2 (P41981)
- Orgyia pseudotsugata multicapsid polyhedrosis virus (OpMNPV): SOD (O12933)
- Oryctolagus cuniculus (Rabbit): SOD1 (P09212), SOD3 (P41975), SOD2 (P41982)
- Oryza sativa subsp. indica (Rice): SODCC1 (A2XGP6)
- Oryza sativa subsp. japonica (Rice): SODCC1 (Q0DRV6), SODCC2 (P28757), SODCP (P93407), Os06g0115400 (Q5VRL3), Os06g0143000 (Q5VSB7), SODA (Q43008)
- Oryzias latipes (Japanese rice fish) (Japanese killifish): cygb1 (Q575T0), cygb2 (Q575S9)
- Ovis aries (Sheep): SOD1 (P09670)
- Palinurus vulgaris (European spiny lobster): P28765
- Pan troglodytes (Chimpanzee): SOD1 (P60052), SOD2 (Q8HXP7)
- Panax ginseng (Korean ginseng): SODCC (O22668)
- Paralichthys olivaceus (Bastard halibut) (Hippoglossus olivaceus): sod1 (P83129)
- Paramecium bursaria Chlorella virus 1 (PBCV-1): A245R (Q90023)
- Pasteurella multocida (strain Pm70): sodC (Q59689), sodA (Q9CPN6)
- Paulownia kawakamii (Sapphire dragon tree): SODCC (O49073)
- Penicillium chrysogenum (Penicillium notatum): SOD (O75007)
- Petromyzon marinus (Sea lamprey): P28767
- Petunia hybrida (Petunia): SODCP (P10792)
- Photobacterium damsela subsp. piscicida (Pasteurella piscicida): sodB (P81527)
- Photobacterium leiognathi: sodC (P00446), sodB (P09213)
- Picea abies (Norway spruce) (Picea excelsa): P29428, P29427
- Pinus pinaster (Maritime pine): P81082
- Pinus sylvestris (Scotch pine): SODCP (P24707), SODCC (P24669)
- Pisum sativum (Garden pea) (Lathyrus oleraceus): SODCP (P11964), SODCC (Q02610), SODA (P27084)
- Plasmodium falciparum: SODB (Q9TW89)
- Plasmodium falciparum (isolate 3D7): SODB (Q8IAY6)
- Plasmodium falciparum (isolate HB3): SODB (Q27740)
- Plasmodium malariae: SODB (Q9Y1B0)
- Plasmodium vivax: SODB (Q9Y1A9)
- Pleurocordyceps sinensis (Polycephalomyces sinensis): SOD1 (Q6T3B0)
- Podospora anserina (Pleurage anserina): SOD1 (Q711T9)
- Pongo pygmaeus (Bornean orangutan): SOD1 (Q8HXQ4), SOD2 (Q8HXP6)
- Populus tremuloides (Quaking aspen): SODCP (P36214)
- Porphyromonas gingivalis (strain ATCC BAA-308 / W83): sodB (P19665)
- Prionace glauca (Blue shark) (Squalus glaucus): sod1 (P11418)
- Propionibacterium freudenreichii subsp. shermanii: sodA (P80293)
- Prunus persica (Peach) (Amygdalus persica): SOD (Q9SM64)
- Pseudoalteromonas translucida (strain TAC 125): sodB (P84612)
- Pseudohumicola debertoldii (Humicola lutea): P83684
- Pseudomonas aeruginosa (strain ATCC 15692 / DSM 22644 / CIP 104116 / JCM 14847 / LMG 12228 / 1C / PRS 101 / PAO1): sodB (P53641), sodA (P53652)
- Pseudomonas putida (Arthrobacter siderocapsulatus): sodB (P09223), sodA (P77929)
- Pseudomonas putida (strain ATCC 47054 / DSM 6125 / CFBP 8728 / NCIMB 11950 / KT2440): sodB (Q88PD5)
- Pyrobaculum aerophilum (strain ATCC 51768 / DSM 7523 / JCM 9630 / CIP 104966 / NBRC 100827 / IM2): sod (O93724)
- Ramazzottius varieornatus (Water bear) (Tardigrade): RvY_13070 (A0A1D1VU85)
- Rattus norvegicus (Rat): Cygb (Q921A4), Sod1 (P07632), Sod3 (Q08420), Sod2 (P07895)
- Rhizobium meliloti (strain 1021) (Ensifer meliloti) (Sinorhizobium meliloti): sodB (Q9XD74)
- Rhodobacter capsulatus (Rhodopseudomonas capsulata): sodB (O30970)
- Rickettsia bellii (strain RML369-C): sodB (Q1RH88)
- Rickettsia conorii (strain ATCC VR-613 / Malish 7): sodB (Q92HJ3)
- Rickettsia felis (strain ATCC VR-1525 / URRWXCal2) (Rickettsia azadi): sodB (Q4ULI1)
- Rickettsia prowazekii (strain Madrid E): sodB (Q9ZD15)
- Rickettsia typhi (strain ATCC VR-144 / Wilmington): sodB (Q68WK0)
- Saccharolobus solfataricus (strain ATCC 35092 / DSM 1617 / JCM 11322 / P2) (Sulfolobus solfataricus): sod (P80857)
- Saccharomyces cerevisiae (strain ATCC 204508 / S288c) (Baker's yeast): SOD1 (P00445), SOD2 (P00447)
- Salmonella typhi: sodB (P0A2F5), sodA (Q8Z2V9)
- Salmonella typhimurium (strain 4/74): sodC1 (E8XDJ8)
- Salmonella typhimurium (strain LT2 / SGSC1412 / ATCC 700720): sodC1 (P0CW86), sodC (O68901), sodB (P0A2F4), sodA (P43019)
- Sapajus apella (Brown-capped capuchin) (Cebus apella): SOD1 (Q8HXP9), SOD2 (Q8HXP1)
- Schistosoma mansoni (Blood fluke): SOD (Q01137), P16026
- Schizosaccharomyces pombe (strain 972 / ATCC 24843) (Fission yeast): sod1 (P28758), sod2 (Q9UQX0)
- Shigella flexneri: sodB (P0AGD6), sodA (P66829)
- Solanum lycopersicum (Tomato) (Lycopersicon esculentum): SODCC.1 (P14830), SODCC.5 (Q43779), SODCP.2 (P14831)
- Solidago canadensis var. scabra (Tall goldenrod) (Solidago altissima): SODCP (O04997), SODCC (O04996)
- Spinacia oleracea (Spinach): SODCP (P07505), SODCC (P22233)
- Staphylococcus aureus (strain COL): sodA (Q5HFK7), sodM (Q5HJN5)
- Staphylococcus aureus (strain MRSA252): sodA (Q6GGE6), sodM (Q6GKH2)
- Staphylococcus aureus (strain MSSA476): sodA (Q6G913), sodM (Q6GCZ1)
- Staphylococcus aureus (strain MW2): sodA (P0A0J2), sodM (P66832)
- Staphylococcus aureus (strain Mu50 / ATCC 700699): sodA (P0A0J1), sodM (P66830)
- Staphylococcus aureus (strain N315): sodA (P99098), sodM (P66831)
- Staphylococcus aureus (strain NCTC 8325 / PS 47): sodA (P0A0J3), sodM (Q2G261)
- Staphylococcus aureus (strain USA300): sodA (Q2FGH0), sodM (Q2FKC6)
- Staphylococcus aureus (strain bovine RF122 / ET3-1): sodA (Q2YT26), sodM (Q2YUU9)
- Staphylococcus carnosus: sodA (Q9F326)
- Staphylococcus epidermidis: sodA (Q8VQ15)
- Staphylococcus epidermidis (strain ATCC 12228 / FDA PCI 1200): sodA (P0C0Q6)
- Staphylococcus epidermidis (strain ATCC 35984 / DSM 28319 / BCRC 17069 / CCUG 31568 / BM 3577 / RP62A): sodA (Q5HNZ5)
- Staphylococcus haemolyticus (strain JCSC1435): sodA (Q4L6Q3)
- Staphylococcus saprophyticus subsp. saprophyticus (strain ATCC 15305 / DSM 20229 / NCIMB 8711 / NCTC 7292 / S-41): sodA (Q49XZ6)
- Staphylococcus xylosus: sodA (Q9K4V3)
- Streptococcus acidominimus: sodA (O33603)
- Streptococcus agalactiae: sodA (P0A4J5)
- Streptococcus agalactiae serotype III (strain NEM316): sodA (P0A4J3)
- Streptococcus agalactiae serotype V (strain ATCC BAA-611 / 2603 V/R): sodA (P0A4J4)
- Streptococcus alactolyticus: sodA (O33605)
- Streptococcus canis: sodA (O54210)
- Streptococcus iniae (Streptococcus shiloi): sodA (O54233)
- Streptococcus mitis: sodA (O33686)
- Streptococcus mutans serotype c (strain ATCC 700610 / UA159): sodA (P09738)
- Streptococcus oralis: sodA (O54263)
- Streptococcus parasanguinis: sodA (O33756)
- Streptococcus pneumoniae (strain ATCC BAA-255 / R6): sodA (P0A4J7)
- Streptococcus pneumoniae serotype 4 (strain ATCC BAA-334 / TIGR4): sodA (P0A4J6)
- Streptococcus porcinus: sodA (O54266)
- Streptococcus pyogenes: sodA (P0C0I0)
- Streptococcus pyogenes serotype M1: sodA (P0C0I1)
- Streptococcus pyogenes serotype M18 (strain MGAS8232): sodA (Q8P0D4)
- Streptococcus pyogenes serotype M3 (strain ATCC BAA-595 / MGAS315): sodA (P0DF72)
- Streptococcus pyogenes serotype M3 (strain SSI-1): sodA (P0DF73)
- Streptococcus pyogenes serotype M6 (strain ATCC BAA-946 / MGAS10394): sodA (Q5XBF8)
- Streptococcus salivarius: sodA (O33783)
- Streptomyces coelicolor (strain ATCC BAA-471 / A3(2) / M145): sodF1 (O51917), sodN (P80735)
- Streptomyces griseus: sod2 (P80733), sodN (P80732)
- Streptomyces seoulensis: sodN (P80734)
- Striga hermonthica (Purple witchweed) (Buchnera hermonthica): P81163
- Sulfolobus acidocaldarius (strain ATCC 33909 / DSM 639 / JCM 8929 / NBRC 15157 / NCIMB 11770): sod (Q08713)
- Sus scrofa (Pig): SOD1 (P04178), SOD2 (P28768)
- Synechococcus elongatus (strain ATCC 33912 / PCC 7942 / FACHB-805) (Anacystis nidulans R2): sodB (P18655)
- Synechocystis sp. (strain ATCC 27184 / PCC 6803 / Kazusa): sodB (P77968)
- Talaromyces marneffei (Penicillium marneffei): sodA (Q19VG9)
- Talaromyces marneffei (strain ATCC 18224 / CBS 334.59 / QM 7333) (Penicillium marneffei): sodA (B6QEB3)
- Tetrahymena pyriformis: P19666
- Thermus aquaticus: sodA (P53653)
- Thermus thermophilus (strain ATCC 27634 / DSM 579 / HB8): sodA (P61503)
- Thermus thermophilus (strain ATCC BAA-163 / DSM 7039 / HB27): sodA (P61502)
- Trichophyton mentagrophytes (strain ATCC MYA-4681 / CBS 112371) (Arthroderma benhamiae): ARB_03674 (D4B5D4)
- Verticillium dahliae (strain VdLs.17 / ATCC MYA-4575 / FGSC 10137) (Verticillium wilt): SOD1 (G2WYE8)
- Virgibacillus halodenitrificans (Bacillus halodenitrificans): sodA (Q7SIC3)
- Vitis vinifera (Grape): SODCP (O65199)
- Xanthomonas campestris pv. campestris (strain 8004): sodA (P0C0F9)
- Xanthomonas campestris pv. campestris (strain ATCC 33913 / DSM 3586 / NCPPB 528 / LMG 568 / P 25): sodA (P0C0F8)
- Xenopus laevis (African clawed frog): sod1-a (P13926), sod1-b (P15107)
- Xenopus tropicalis (Western clawed frog) (Silurana tropicalis): sod1 (Q0IIW3)
- Xiphias gladius (Swordfish) (Tetrapterus imperator): sod1 (P03946)
- Yarrowia lipolytica (strain CLIB 122 / E 150) (Yeast) (Candida lipolytica): SOD1 (Q6C662)
- Yersinia enterocolitica: sodA (P53655)
- Zantedeschia aethiopica (White calla lily) (Calla aethiopica): SODCP (O65175), SODCC (O65174)
- Zea mays (Maize): SODCC.1 (P11428), SODCC.3 (P23345), SODCC.2 (P23346), SODA.4 (P09233), SODA.1 (P41978), SODA.2 (P41979), SODA.3 (P41980)
- Zingiber officinale (Ginger) (Amomum zingiber): C0HK70

This is EC 1.15.1.1, superoxide dismutase.
Class: Oxidoreductases (EC 1.-.-.-) > Acting on superoxide as acceptor (EC 1.15.-.-) > Acting on superoxide as acceptor (EC 1.15.1.-)
